MNXR179515: RXN-7978-(NAD)

Reaction: NADH (MNXM10) + all-trans-zeaxanthin (MNXM1364630) + O2 (MNXM735438) = all-trans-antheraxanthin (MNXM586) + NAD(+) (MNXM8)
Not balanced or not checked.
Compounds:
- NADH (MNXM10; chebi:57945), C21H27N7O14P2, charge -2, SMILES NC(=O)C1=CN([C@@H]2O[C@H](COP(=O)([O-])OP(=O)([O-])OC[C@H]3O[C@@H](N4C=NC5=C4N=CN=C5N)[C@H](O)[C@@H]3O)[C@@H](O)[C@H]2O)C=CC1
- all-trans-zeaxanthin (MNXM1364630; chebi:27547), C40H56O2, charge 0, SMILES CC1=C(/C=C/C(C)=C/C=C/C(C)=C/C=C/C=C(C)/C=C/C=C(C)/C=C/C2=C(C)C[C@@H](O)CC2(C)C)C(C)(C)C[C@H](O)C1
- O2 (MNXM735438; chebi:15379), O2, charge 0, SMILES O=O
- all-trans-antheraxanthin (MNXM586; chebi:27867), C40H56O3, charge 0, SMILES CC1=C(/C=C/C(C)=C/C=C/C(C)=C/C=C/C=C(C)/C=C/C=C(C)/C=C/[C@@]23O[C@]2(C)C[C@@H](O)CC3(C)C)C(C)(C)C[C@H](O)C1
- NAD(+) (MNXM8; chebi:57540), C21H26N7O14P2, charge -1, SMILES NC(=O)C1=CC=C[N+]([C@@H]2O[C@H](COP(=O)([O-])OP(=O)([O-])OC[C@H]3O[C@@H](N4C=NC5=C4N=CN=C5N)[C@H](O)[C@@H]3O)[C@@H](O)[C@H]2O)=C1

The same reaction in each source database:
- ModelSEED rxn30935 (RXN-7978-(NAD); reac_998): NADH + O2 + Zeaxanthin = NAD + Antheraxanthin
